Pathway: glycerophospholipid metabolism
Organism: Bacillus cereus (strain AH820)

Class: Membrane lipid metabolism

Member: Glycerol-3-phosphate dehydrogenase [NAD(P)+], gene gpsA (BCAH820_1599), UniProt B7JGZ0, EC 1.1.1.94
  dihydroxyacetone phosphate + NADH + H(+) => sn-glycerol 3-phosphate + NAD(+) [RHEA:11092]
  dihydroxyacetone phosphate + NADPH + H(+) => sn-glycerol 3-phosphate + NADP(+) [RHEA:11096]
  Location: Cytoplasm
  Evidence for the pathway: by sequence model
Member: Heptaprenylglyceryl phosphate synthase, gene pcrB (BCAH820_0335), UniProt B7JM94, EC 2.5.1.n9
  sn-glycerol 1-phosphate + all-trans-heptaprenyl diphosphate = 3-heptaprenyl-sn-glycero-1-phosphate + diphosphate [RHEA:33495]
  Cofactors: Mg(2+)
  Evidence for the pathway: by sequence model
